Organism: Clostridium acetobutylicum ATCC 824
Source: RegPrecise 3
Regulator type: Transcription factor
Regulation mode: repressor
Size: 17 genes in 7 operons
Method: comparative genomics reconstruction; positions are relative to the first gene's start codon

Regulated operons:
Operon nadA-nadB-nadC
  Site: TTGATAAATATCTAACAA at -110 (score 5.3)
  nadA (CAC1025): Quinolinate synthetase (EC 4.1.99.-)
  nadB (CAC1024): L-aspartate oxidase (EC 1.4.3.16)
  nadC (CAC1023): Quinolinate phosphoribosyltransferase [decarboxylating] (EC 2.4.2.19)
Operon crt-bcd-etfB-etfA-hbd
  Site: TTGTTATAATATTAACAA at -45 (score 5.6)
  crt (CAC2712): 3-hydroxybutyryl-CoA dehydratase (EC 4.2.1.55)
  bcd (CAC2711): Butyryl-CoA dehydrogenase (EC 1.3.99.2)
  etfB (CAC2710): Electron transfer flavoprotein, beta subunit
  etfA (CAC2709): Electron transfer flavoprotein, alpha subunit
  hbd (CAC2708): 3-hydroxybutyryl-CoA dehydrogenase (EC 1.1.1.157)
Operon ptb-buk
  Site: ACGTTAATCATTTAACAT at -52 (score 4.8)
  ptb (CAC3076): Phosphate butyryltransferase (EC 2.3.1.19)
  buk (CAC3075): Butyrate kinase (EC 2.7.2.7)
Operon ldh
  Site: TAGTTAATAAATTAACAA at -98 (score 5.6)
  ldh (CAC0267): L-lactate dehydrogenase (EC 1.1.1.27)
Operon thl
  Site: TTGTGTTTTTTTTAACAA at -161 (score 4.6)
  thl (CAC2873): 3-ketoacyl-CoA thiolase (EC 2.3.1.16) @ Acetyl-CoA acetyltransferase (EC 2.3.1.9)
Operon asrT-asrA-asrB-asrC
  Site: TTGTTATATTTTTAACAA at -42 (score 5.5)
  asrT (CAC1512): Predicted sulfite transporter
  asrA (CAC1513): Anaerobic sulfite reductase, subunit A (EC 1.8.1.-)
  asrB (CAC1514): Anaerobic sulfite reductase, subunit B (EC 1.8.1.-)
  asrC (CAC1515): Anaerobic sulfite reductase, subunit C (EC 1.8.1.-)
Operon adhE2
  Site: TTGTTAAATGTTTGACAA at -262 (score 4.9)
  adhE2 (CAP0035): Alcohol dehydrogenase (EC 1.1.1.1), Fe-dependent; Acetaldehyde dehydrogenase (EC 1.2.1.10)

Regulon: Rex regulon
Biological process: Energy metabolism
Effector: NADH
Regulator family: Rex
Regulator locus tag: CAC2713
Regulog: Rex - Clostridia-1
